Reaction: (9Z)-octadecenoyl-CoA (MNXM1364155) + 1-(9Z-octadecenoyl)-sn-glycerol (MNXM1370566) = CoA (MNXM727276) + 1,2-di-(9Z-octadecenoyl)-sn-glycerol (MNXM741599)
Mass and charge balanced.
Compounds:
- (9Z)-octadecenoyl-CoA (MNXM1364155; chebi:57387), C39H64N7O17P3S, charge -4, SMILES CCCCCCCC/C=C\CCCCCCCC(=O)SCCNC(=O)CCNC(=O)[C@H](O)C(C)(C)COP(=O)([O-])OP(=O)([O-])OC[C@H]1O[C@@H](N2C=NC3=C2N=CN=C3N)[C@H](O)[C@@H]1OP(=O)([O-])[O-]
- 1-(9Z-octadecenoyl)-sn-glycerol (MNXM1370566; chebi:75757), C21H40O4, charge 0, SMILES CCCCCCCC/C=C\CCCCCCCC(=O)OC[C@@H](O)CO
- CoA (MNXM727276; chebi:57287), C21H32N7O16P3S, charge -4, SMILES CC(C)(COP(=O)([O-])OP(=O)([O-])OC[C@H]1O[C@@H](N2C=NC3=C2N=CN=C3N)[C@H](O)[C@@H]1OP(=O)([O-])[O-])[C@@H](O)C(=O)NCCC(=O)NCCS
- 1,2-di-(9Z-octadecenoyl)-sn-glycerol (MNXM741599; chebi:52333), C39H72O5, charge 0, SMILES CCCCCCCC/C=C\CCCCCCCC(=O)OC[C@H](CO)OC(=O)CCCCCCC/C=C\CCCCCCCC

The same reaction in each source database:
- SABIO-RK: Oleoyl-CoA + sn-1-Monooleoylglycerol = Coenzyme A + sn-1,2-Dioleoylglycerol

Names: 2-acylglycerol O-acyltransferase
EC numbers: 2.3.1.22 (2-acylglycerol O-acyltransferase)
Source identifiers: SABIO-RK 15719
MetaNetX MNXR195108
